# NCOA2-RXRA complex

Organism: Homo sapiens
Source: CORUM
Cell line: COS-1 cells
Purification: far western blotting; nuclear translocation assay
Reference: PMID 8670870

Retinoids bind to six distinct nuclear receptors in mammals, altering the transcriptional activity of these transcription factors from repressors to activators of gene expression. The retinoid X receptors mediate both the organismal and cellular effects of intracellular retinoic acids. NCOA2 is a coactivator of the steroid binding domain (AF-2).

Subunits (2):
- NCOA2 (nuclear receptor coactivator 2): Nuclear receptor coactivator 2
- RXRA (retinoid X receptor alpha): Retinoic acid receptor RXR-alpha

Synonyms: NCOA2-NR2B1 complex
Functions: regulation of DNA-templated transcription; cellular response to hormone stimulus; cellular response to retinoic acid
